Regulation and effects of JNK signaling in hepatocytes
Regulation of the effects of CYP2E1-induced oxidative stress by JNK signaling. Jörn M. Schattenberg, et al. Redox Biol. 2014;3:7-15. PMC4218941, Fig. 1

Regulation and effects of JNK signaling in hepatocytes. Activation of JNK in hepatocytes occurs through phosphorylation of tyrosine and threonine residues that is triggered by extracellular stimuli including growth factors and cytokines, injurious mediators including pathogen-associated molecular patterns (PAMPs) and damage-associated molecular patterns (DAMPS) and nutritional and metabolic factors. This phosphorylation involves a multi-step protein kinase signaling cascade with MAPKKKs and the downstream mitogen-activated protein kinase kinases MKK4 and MKK7. JNK phosphorylation is negatively regulated by signaling through ERK1/2, PKC and PKD. JNK activity is also down regulated by phosphatases. JNK signaling effects are predominantly mediated through transcriptional activation of the c-Jun/AP-1 signaling pathway, but also by the direct effects of JNK to lead to biological effects such as cell proliferation or death. Red lines show inhibitory pathways.
